A human signalling or metabolic network element (an asterisk marks a variant)

## Definition
(NECTIN1/2/3,NECL5,TIGIT) == NECTIN3 -> AFDN

## Steps
1. (NECTIN1/2/3,NECL5,TIGIT) (((NECTIN1, NECTIN2, NECTIN3), PVR, TIGIT)) forms a complex with NECTIN3.
2. NECTIN3 activates AFDN.

## Genes
  NECTIN1; nectin cell adhesion molecule 1 (GeneID 5818)
  NECTIN2; nectin cell adhesion molecule 2 (GeneID 5819)
  NECTIN3; nectin cell adhesion molecule 3 (GeneID 25945)
  PVR; PVR cell adhesion molecule (GeneID 5817)
  TIGIT; T cell immunoreceptor with Ig and ITIM domains (GeneID 201633)
  AFDN; afadin, adherens junction formation factor (GeneID 4301)

The network described above: NECTIN3 interactions
KEGG network element N01951, Homo sapiens
Type: Reference

## Network maps
  IgSF CAM signaling (nt06546)

## Pathways
  IGSF CAM signaling (hsa04517)

## References
  Hermans D et al. Nectins and Nectin-like molecules drive vascular development and barrier function. Angiogenesis 26:349-362 (2023) doi:10.1007/s10456-023-09871-y
  Hermans D et al. Nectin Family Ligands Trigger Immune Effector Functions in Health and Autoimmunity. Biology (Basel) 12:biology12030452 (2023) doi:10.3390/biology12030452
